Organism: Homo sapiens

Regulation collected from pathway and interaction resources:
- AR (Androgen receptor) regulates transcription of [this gene product] [HTRIdb; PMID 20610535]
- hsa-miR-1-3p targets the mRNA of [this gene product] [miRecords; PMID 15685193]

Intercellular roles and location: intracellular

Target: IFT52
Identifier: Q9Y366
Protein name: Intraflagellar transport protein 52 homolog